Automatic matches of the figure's words to Homo sapiens gene names (unchecked): TF, TFPI, PLG, TNF

Caption: (A) Normal synovial joint structure showing smooth articular cartilage, synovial membrane, and synovial fluid that facilitate painless movement and proper joint lubrication. (B) Haemophilic joint changes are characterised by synovial hyperplasia, angiogenesis, recurrent hemarthrosis, osteophyte formation, and subchondral bone cysts, leading to inflammation, cartilage destruction, and progressive joint dysfunction.ADAMTS: a disintegrin and metalloproteinase with thrombospondin motifs; IL‐1: interleukin‐1; IL‐6: interleukin‐6; MMPs: metalloproteinases; ROS: reactive oxygen species; TAFI: thrombin activatable fibrinolysis inhibitor; TF: tissue factor; TFPI: tissue factor pathway inhibitor; TM: thrombomodulin; TNF‐alpha: tumor necrosis factor‐alpha; uPA: urokinase plasminogen activator; VEGF: vascular endothelial growth factor.Source: Figure has been adapted from an open-source journal, Gualtierotti et al. (2021) [24], licensed under a Creative Commons Attribution-NonCommercial-NoDerivatives 4.0 International (CC BY-NC-ND 4.0) (https://creativecommons.org/licenses/by/4.0/)
Paper: Effect of Electrical Stimulation of the Quadriceps Muscles in the Management of Haemophilic Knee Arthropathy. Alexander Muacevic, et al. Cureus. 2026 Mar 23;18(3). PMC13101565, F4
Pathway figure: Normal synovial joint structure and (B) pathological changes in haemophilic arthropathy
